Model for negative feedback loop by which the ARGOS family desensitizes ethylene signaling
The ARGOS gene family functions in a negative feedback loop to desensitize plants to ethylene. Muneeza Iqbal Rai, et al. BMC Plant Biol. 2015;15:157. PMC4478640, F8

Model for negative feedback loop by which the ARGOS family desensitizes ethylene signaling. Key signaling elements of the ethylene pathway are shown, initial elements being localized to the endoplasmic reticulum (ER), the EIN3 transcription factor family being localized to the nucleus. Ethylene activates the transcriptional response to ethylene, stimulating expression of ARGOS family members. ARGOS family proteins insert into the ER where they serve to desensitize the ethylene signal output

Text mining of the figure suggests these Homo sapiens genes: AIR, OSR1, OSR2
